Protoporphyrin-IX biosynthesis in Kocuria rhizophila (strain ATCC 9341 / DSM 348 / NBRC 103217 / DC2201)

Class: Porphyrin-containing compound metabolism

Sub-pathway: 5-aminolevulinate from L-glutamyl-tRNA(Glu)
Step 1 of 2: Glutamyl-tRNA reductase, gene hemA (KRH_08480), UniProt B2GL19, EC 1.2.1.70
  (S)-4-amino-5-oxopentanoate + tRNA(Glu) + NADP(+) = L-glutamyl-tRNA(Glu) + NADPH + H(+) [RHEA:12344]
  Evidence for the pathway: by sequence model
Step 2 of 2: Glutamate-1-semialdehyde 2,1-aminomutase, gene hemL (KRH_08560), UniProt B2GL27, EC 5.4.3.8
  (S)-4-amino-5-oxopentanoate = 5-aminolevulinate [RHEA:14265]
  Cofactors: pyridoxal 5'-phosphate
  Location: Cytoplasm
  Evidence for the pathway: by sequence model
